Organism: Homo sapiens
Source: DEPOD

Protein substrates and sites (11):
- TP53 (tumor protein p53): Ser-15 VEPPLsQETFS (in vitro and in vivo); PMID 15870257
- CHEK2 (checkpoint kinase 2): Thr-68 LETVStQELYS (in vitro and in vivo); PMID 16311512
- CHEK1 (checkpoint kinase 1): Ser-345 QGISFsQPTCP (in vitro and in vivo); PMID 15870257
- RBM38 (RNA binding motif protein 38): Ser-195 YPYAAsPATAA (in vitro and in vivo); PMID 25823026
- RPS6KA3 (ribosomal protein S6 kinase A3): Ser-227, Ser-369, Ser-386, Thr-577 EKKAYsFCGTV, KTPKDsPGIPP, LFRGFsFVAIT, NGLLMtPCYTA (in vitro and in vivo); PMID 15206906
- RUNX2 (RUNX family transcription factor 2): Ser-432 PGSSQsQSGPF (in vitro and in vivo); PMID 22065775
- ATM (ATM serine/threonine kinase): Ser-1981 AFEEGsQSTTI (in vitro and in vivo); PMID 16949371
- MAPK14 (mitogen-activated protein kinase 14): Thr-180 TDDEMtGYVAT (in vitro); PMID 11101524
- MDM2 (MDM2 proto-oncogene): Ser-395 ESEDYsQPSTS (in vitro and in vivo); PMID 17936559
- H2AX (H2A.X variant histone): Ser-140 KATQAsQEY-- (in vitro and in vivo); PMID 20118229
- UNG (uracil DNA glycosylase): Thr-6 MIGQKtLYSFF (in vitro); PMID 15327777

Phosphatase: PPM1D (protein phosphatase, Mg2+/Mn2+ dependent 1D)
